Compound: Puromycin dihydrochloride
KEGG compound C11618

[Properties]
- Formula: C22H29N7O5. 2HCl
- Exact mass: 543.1764
- Mol weight: 544.43

[Comment]
- Same as: D05655

[Cross-references]
- CAS: 58-58-2
- PubChem: 13783
- NIKKAJI: J342.689K
